MNXR160946: Phospholipase A2 (22:6(4Z,7Z,10Z,13Z,16Z,19Z)/22:6(4Z,7Z,10Z,13Z,16Z,19Z)) (phosphatidylethanolamine)

Reaction: 1-22:6(4Z,7Z,10Z,13Z,16Z,19Z)-2-lysophosphatidylethanolamine (MNXM1091658) + (4Z,7Z,10Z,13Z,16Z,19Z)-docosahexaenoate (MNXM7161) = Phosphatidylethanolamine(22:6(4Z,7Z,10Z,13Z,16Z,19Z)/22:6(4Z,7Z,10Z,13Z,16Z,19Z)) (MNXM1093910) + H2O (WATER)
Not balanced or not checked.
Compounds:
- 1-22:6(4Z,7Z,10Z,13Z,16Z,19Z)-2-lysophosphatidylethanolamine (MNXM1091658; biggM:1agpe226)
- (4Z,7Z,10Z,13Z,16Z,19Z)-docosahexaenoate (MNXM7161; chebi:77016), C22H31O2, charge -1, SMILES CC/C=C\C/C=C\C/C=C\C/C=C\C/C=C\C/C=C\CCC(=O)[O-]
- Phosphatidylethanolamine(22:6(4Z,7Z,10Z,13Z,16Z,19Z)/22:6(4Z,7Z,10Z,13Z,16Z,19Z)) (MNXM1093910; biggM:pe226n3)
- H2O (WATER; mnx:WATER), H2O, charge 0, SMILES [H]O[H]

The same reaction in each source database:
- BiGG PLA2PE_DHA_DHA_c (Phospholipase A2 (22:6(4Z,7Z,10Z,13Z,16Z,19Z)/22:6(4Z,7Z,10Z,13Z,16Z,19Z)) (phosphatidylethanolamine)): H+ + Cervonic acid, C22:6 n-3 + 1-22:6(4Z,7Z,10Z,13Z,16Z,19Z)-2-lysophosphatidylethanolamine = H2O H2O + Phosphatidylethanolamine(22:6(4Z,7Z,10Z,13Z,16Z,19Z)/22:6(4Z,7Z,10Z,13Z,16Z,19Z))
